THG1 (SGD:S000003256)
Organism: Saccharomyces cerevisiae S288C
Type: Gene Ontology causal activity model

Annotated activities:
- THG1 acts in tRNA modification [PMID 14633974]
- THG1 has tRNA guanylyltransferase activity [PMID 14633974]
Other statements:
- THG1 (located in cytoplasm) [PMID 14562095]
- THG1 (located in nucleus) [PMID 14562095]